MNXR97015: L-cysteine/L-threonine Na-dependent exchange (Cys-L in)

Reaction: L-threonine [side 1] + Na(+) [side 2] + L-cysteine [side 2] = L-threonine [side 2] + Na(+) [side 1] + L-cysteine [side 1]
Mass and charge balanced. Transport between compartments.
Compounds:
- L-threonine (MNXM142; chebi:57926), C4H9NO3, charge 0, SMILES C[C@@H](O)[C@H]([NH3+])C(=O)[O-]
- Na(+) (MNXM27; chebi:29101), Na, charge 1, SMILES [Na+]
- L-cysteine (MNXM738068; chebi:35235), C3H7NO2S, charge 0, SMILES [NH3+][C@@H](CS)C(=O)[O-]

The same reaction in each source database:
- BiGG CYSTHRNaEx (L-cysteine/L-threonine Na-dependent exchange (Cys-L in)): L-Cysteine [cytosol] + Sodium [cytosol] + L-Threonine [extracellular] = L-Threonine [cytosol] + L-Cysteine [extracellular] + Sodium [extracellular]
- VMH CYSTHRNaEx: Sodium [extracellular] + L-cysteine [extracellular] + L-threonine [cytosol] => Sodium [cytosol] + L-cysteine [cytosol] + L-threonine [extracellular]
